Caption: Role of alternative splicing in flowering time regulation in Arabidopsis thaliana. The transition from vegetative development to flowering requires the key gene FT, whose expression is induced by CO and repressed by FLM. Light-mediated changes in alternative splicing lead to an increase in CO-α, which promotes flowering, while CO-β-based dimers are degraded via COP1-mediated protein degradation. In contrast, higher temperatures promote alternative splicing of FLM leading to non-functional FLM variants (FLM-X), which are degraded through the NMD pathway. Splicing influence is shown in blue and inhibition is shown in red, while positive induction is shown in green.
Paper: Dynamic mRNP Remodeling in Response to Internal and External Stimuli. Kathi Zarnack, et al. Biomolecules. 2020 Sep;10(9):1310. PMC7565591, F5
Pathway figure: Role of alternative splicing in flowering time regulation in Arabidopsis thaliana
